A mathematical model

Component membrane
  values: V = -85.23 millivolt, R = 8.314 joule per mole kelvin, T = 310 kelvin, F = 96.485 coulomb per millimole, Cm = 0.185 microF, V_c = 0.016404 micrometre3
  i_Stim = Istim
  d(V)/dtime = (-1) / 1 * (i_K1 + i_to + i_Kr + i_Ks + i_CaL + i_NaK + i_Na + i_b_Na + i_NaCa + i_b_Ca + i_p_K + i_p_Ca + i_Stim)
Component reversal_potentials
  values: P_kna = 0.03
  E_Na = R * T / F * ln(Na_o / Na_i)
  E_K = R * T / F * ln(K_o / K_i)
  E_Ks = R * T / F * ln((K_o + P_kna * Na_o) / (K_i + P_kna * Na_i))
  E_Ca = 0.5 * R * T / F * ln(Ca_o / Ca_i)
Component inward_rectifier_potassium_current
  values: g_K1 = 5.405 nanoS per picoF
  alpha_K1 = 0.1 / (1 + exp(0.06 * (V - E_K - 200)))
  beta_K1 = (3 * exp(0.0002 * (V - E_K + 100)) + exp(0.1 * (V - E_K - 10))) / (1 + exp((-0.5) * (V - E_K)))
  xK1_inf = alpha_K1 / (alpha_K1 + beta_K1)
  i_K1 = g_K1 * xK1_inf * sqrt(K_o / 5.4) * (V - E_K)
Component rapid_time_dependent_potassium_current
  values: g_Kr = 0.153 nanoS per picoF
  i_Kr = g_Kr * sqrt(K_o / 5.4) * Xr1 * Xr2 * (V - E_K)
Component rapid_time_dependent_potassium_current_Xr1_gate
  values: Xr1 = 0.00621
  xr1_inf = 1 / (1 + exp((-26 - V) / 7))
  alpha_xr1 = 450 / (1 + exp((-45 - V) / 10))
  beta_xr1 = 6 / (1 + exp((V + 30) / 11.5))
  tau_xr1 = 1 * alpha_xr1 * beta_xr1
  d(Xr1)/dtime = (xr1_inf - Xr1) / tau_xr1
Component rapid_time_dependent_potassium_current_Xr2_gate
  values: Xr2 = 0.4712
  xr2_inf = 1 / (1 + exp((V + 88) / 24))
  alpha_xr2 = 3 / (1 + exp((-60 - V) / 20))
  beta_xr2 = 1.12 / (1 + exp((V - 60) / 20))
  tau_xr2 = 1 * alpha_xr2 * beta_xr2
  d(Xr2)/dtime = (xr2_inf - Xr2) / tau_xr2
Component slow_time_dependent_potassium_current
  values: g_Ks = 0.392 nanoS per picoF
  i_Ks = g_Ks * Xs^2 * (V - E_Ks)
Component slow_time_dependent_potassium_current_Xs_gate
  values: Xs = 0.0095
  xs_inf = 1 / (1 + exp((-5 - V) / 14))
  alpha_xs = 1400 / sqrt(1 + exp((5 - V) / 6))
  beta_xs = 1 / (1 + exp((V - 35) / 15))
  tau_xs = 1 * alpha_xs * beta_xs + 80
  d(Xs)/dtime = (xs_inf - Xs) / tau_xs
Component fast_sodium_current
  values: g_Na = 14.838 nanoS per picoF
  i_Na = g_Na * m^3 * h * j * (V - E_Na)
Component fast_sodium_current_m_gate
  values: m = 0.00172
  m_inf = 1 / (1 + exp((-56.86 - V) / 9.03))^2
  alpha_m = 1 / (1 + exp((-60 - V) / 5))
  beta_m = 0.1 / (1 + exp((V + 35) / 5)) + 0.1 / (1 + exp((V - 50) / 200))
  tau_m = 1 * alpha_m * beta_m
  d(m)/dtime = (m_inf - m) / tau_m
Component fast_sodium_current_h_gate
  values: h = 0.7444
  h_inf = 1 / (1 + exp((V + 71.55) / 7.43))^2
  alpha_h = {0.057 * exp((-(V + 80)) / 6.8) if V < -40; otherwise 0}
  beta_h = {2.7 * exp(0.079 * V) + 310000 * exp(0.3485 * V) if V < -40; otherwise 0.77 / (0.13 * (1 + exp((V + 10.66) / (-11.1))))}
  tau_h = 1 / (alpha_h + beta_h)
  d(h)/dtime = (h_inf - h) / tau_h
Component fast_sodium_current_j_gate
  values: j = 0.7045
  j_inf = 1 / (1 + exp((V + 71.55) / 7.43))^2
  alpha_j = {((-25428) * exp(0.2444 * V) - 6.948e-06 * exp((-0.04391) * V)) * (V + 37.78) / 1 / (1 + exp(0.311 * (V + 79.23))) if V < -40; otherwise 0}
  beta_j = {0.02424 * exp((-0.01052) * V) / (1 + exp((-0.1378) * (V + 40.14))) if V < -40; otherwise 0.6 * exp(0.057 * V) / (1 + exp((-0.1) * (V + 32)))}
  tau_j = 1 / (alpha_j + beta_j)
  d(j)/dtime = (j_inf - j) / tau_j
Component sodium_background_current
  values: g_bna = 0.00029 nanoS per picoF
  i_b_Na = g_bna * (V - E_Na)
Component L_type_Ca_current
  values: g_CaL = 3.98e-05 litre per farad second
  i_CaL = g_CaL * d * f * f2 * fCass * 4 * (V - 15) * F^2 / (R * T) * (0.25 * Ca_ss * exp(2 * (V - 15) * F / (R * T)) - Ca_o) / (exp(2 * (V - 15) * F / (R * T)) - 1)
Component L_type_Ca_current_d_gate
  values: d = 3.373e-05
  d_inf = 1 / (1 + exp((-8 - V) / 7.5))
  alpha_d = 1.4 / (1 + exp((-35 - V) / 13)) + 0.25
  beta_d = 1.4 / (1 + exp((V + 5) / 5))
  gamma_d = 1 / (1 + exp((50 - V) / 20))
  tau_d = 1 * alpha_d * beta_d + gamma_d
  d(d)/dtime = (d_inf - d) / tau_d
Component L_type_Ca_current_f_gate
  values: f = 0.7888
  f_inf = 1 / (1 + exp((V + 20) / 7))
  tau_f = 1102.5 * exp((-(V + 27)^2) / 225) + 200 / (1 + exp((13 - V) / 10)) + 180 / (1 + exp((V + 30) / 10)) + 20
  d(f)/dtime = (f_inf - f) / tau_f
Component L_type_Ca_current_f2_gate
  values: f2 = 0.9755
  f2_inf = 0.67 / (1 + exp((V + 35) / 7)) + 0.33
  tau_f2 = 562 * exp((-(V + 27)^2) / 240) + 31 / (1 + exp((25 - V) / 10)) + 80 / (1 + exp((V + 30) / 10))
  d(f2)/dtime = (f2_inf - f2) / tau_f2
Component L_type_Ca_current_fCass_gate
  values: fCass = 0.9953
  fCass_inf = 0.6 / (1 + (Ca_ss / 0.05)^2) + 0.4
  tau_fCass = 80 / (1 + (Ca_ss / 0.05)^2) + 2
  d(fCass)/dtime = (fCass_inf - fCass) / tau_fCass
Component calcium_background_current
  values: g_bca = 0.000592 nanoS per picoF
  i_b_Ca = g_bca * (V - E_Ca)
Component transient_outward_current
  values: g_to = 0.294 nanoS per picoF
  i_to = g_to * r * s * (V - E_K)
Component transient_outward_current_s_gate
  values: s = 0.999998
  s_inf = 1 / (1 + exp((V + 20) / 5))
  tau_s = 85 * exp((-(V + 45)^2) / 320) + 5 / (1 + exp((V - 20) / 5)) + 3
  d(s)/dtime = (s_inf - s) / tau_s
Component transient_outward_current_r_gate
  values: r = 2.42e-08
  r_inf = 1 / (1 + exp((20 - V) / 6))
  tau_r = 9.5 * exp((-(V + 40)^2) / 1800) + 0.8
  d(r)/dtime = (r_inf - r) / tau_r
Component sodium_potassium_pump_current
  values: P_NaK = 2.724 picoA per picoF, K_mk = 1 millimolar, K_mNa = 40 millimolar
  i_NaK = P_NaK * K_o / (K_o + K_mk) * Na_i / (Na_i + K_mNa) / (1 + 0.1245 * exp((-0.1) * V * F / (R * T)) + 0.0353 * exp((-V) * F / (R * T)))
Component sodium_calcium_exchanger_current
  values: K_NaCa = 1000 picoA per picoF, K_sat = 0.1, alpha = 2.5, gamma = 0.35, Km_Ca = 1.38 millimolar, Km_Nai = 87.5 millimolar
  i_NaCa = K_NaCa * (exp(gamma * V * F / (R * T)) * Na_i^3 * Ca_o - exp((gamma - 1) * V * F / (R * T)) * Na_o^3 * Ca_i * alpha) / ((Km_Nai^3 + Na_o^3) * (Km_Ca + Ca_o) * (1 + K_sat * exp((gamma - 1) * V * F / (R * T))))
Component calcium_pump_current
  values: g_pCa = 0.1238 picoA per picoF, K_pCa = 0.0005 millimolar
  i_p_Ca = g_pCa * Ca_i / (Ca_i + K_pCa)
Component potassium_pump_current
  values: g_pK = 0.0146 nanoS per picoF
  i_p_K = g_pK * (V - E_K) / (1 + exp((25 - V) / 5.98))
Component calcium_dynamics
  values: Ca_i = 0.000126 millimolar, Ca_o = 2 millimolar, Ca_SR = 3.64 millimolar, Ca_ss = 0.00036 millimolar, R_prime = 0.9073, k1_prime = 0.15 per millimolar2 per millisecond, k2_prime = 0.045 per millimolar per millisecond, k3 = 0.06 per millisecond, k4 = 0.005 per millisecond, EC = 1.5 millimolar, max_sr = 2.5, min_sr = 1, V_rel = 0.102 per millisecond, V_xfer = 0.0038 per millisecond, K_up = 0.00025 millimolar, V_leak = 0.00036 per millisecond, Vmax_up = 0.006375 millimolar per millisecond, Buf_c = 0.2 millimolar, K_buf_c = 0.001 millimolar, Buf_sr = 10 millimolar, K_buf_sr = 0.3 millimolar, Buf_ss = 0.4 millimolar, K_buf_ss = 0.00025 millimolar, V_sr = 0.001094 micrometre3, V_ss = 5.468e-05 micrometre3
  i_rel = V_rel * O * (Ca_SR - Ca_ss)
  i_up = Vmax_up / (1 + K_up^2 / Ca_i^2)
  i_leak = V_leak * (Ca_SR - Ca_i)
  i_xfer = V_xfer * (Ca_ss - Ca_i)
  O = k1 * Ca_ss^2 * R_prime / (k3 + k1 * Ca_ss^2)
  d(R_prime)/dtime = (-k2) * Ca_ss * R_prime + k4 * (1 - R_prime)
  k1 = k1_prime / kcasr
  k2 = k2_prime * kcasr
  kcasr = max_sr - (max_sr - min_sr) / (1 + (EC / Ca_SR)^2)
  Ca_i_bufc = 1 / (1 + Buf_c * K_buf_c / (Ca_i + K_buf_c)^2)
  Ca_sr_bufsr = 1 / (1 + Buf_sr * K_buf_sr / (Ca_SR + K_buf_sr)^2)
  Ca_ss_bufss = 1 / (1 + Buf_ss * K_buf_ss / (Ca_ss + K_buf_ss)^2)
  d(Ca_i)/dtime = Ca_i_bufc * ((i_leak - i_up) * V_sr / V_c + i_xfer - 1 * (i_b_Ca + i_p_Ca - 2 * i_NaCa) * Cm / (2 * 1 * V_c * F))
  d(Ca_SR)/dtime = Ca_sr_bufsr * (i_up - (i_rel + i_leak))
  d(Ca_ss)/dtime = Ca_ss_bufss * ((-1) * i_CaL * Cm / (2 * 1 * V_ss * F) + i_rel * V_sr / V_ss - i_xfer * V_c / V_ss)
Component sodium_dynamics
  values: Na_i = 8.604 millimolar, Na_o = 140 millimolar
  d(Na_i)/dtime = (-1) * (i_Na + i_b_Na + 3 * i_NaK + 3 * i_NaCa) / (1 * V_c * F) * Cm
Component potassium_dynamics
  values: K_i = 136.89 millimolar, K_o = 5.4 millimolar
  d(K_i)/dtime = (-1) * (i_K1 + i_to + i_Kr + i_Ks + i_p_K + i_Stim - 2 * i_NaK) / (1 * V_c * F) * Cm
Component stimulus_protocol
  values: IstimStart = 10 millisecond, IstimEnd = 50000 millisecond, IstimAmplitude = -52 picoA per picoF, IstimPeriod = 1000 millisecond, IstimPulseDuration = 1 millisecond
  Istim = {IstimAmplitude if time >= IstimStart and time <= IstimEnd and time - IstimStart - floor((time - IstimStart) / IstimPeriod) * IstimPeriod <= IstimPulseDuration; otherwise 0}

This is Alternans and spiral breakup in a human ventricular tissue model (CellML model, repository MinglangYin/DIMON).

Publication: PMID 16565318

This is the EPICARDIAL CELL VARIANT of the model. This model was created by Penny Noble of Oxford University and is known to read in COR and PCEnv. A stimulus protocol has been added that allows the model to simulate multiple action potentials at 1Hz.
In their 2006 paper "Alternans and spiral breakup in a human ventricular tissue model," ten Tusscher et al. improve the detail of their 2004 model in order to investigate the conditions for electrical instability in human ventricular tissue by simulation. In particular, the so-called 'resitution hypothesis' of ventricular fibrillation, which states that if the action potential duration (APD) restitution curve has a maximum slope steeper than 1, it will lead to APD alternans. Because of the substantial limitations of using traditional experimental electrophysiological techniques to investigate these phenomena, mathematical modelling is a useful technique for such studies. The 2006 model is based on earlier ten Tusscher models, and incorporates recent experimental restitution data, an improved description of intracellular calcium dynamics - including subspace calcium dynamics which control L-type calcium current and calcium-induced calcium release (CICR,) by means of modelling CICR with a four-state Markov model for the ryanodine receptor - and incorporation of both fast and slow voltage-gated inactivation of the L-type calcium current.
ABSTRACT:
Ventricular fibrillation (VF) is one of the main causes of death in the Western world. According to one hypothesis, the chaotic excitation dynamics during VF are the result of dynamical instabilities in action potential duration (APD) the occurrence of which requires that the slope of the APD restitution curve exceeds 1. Other factors such as electrotonic coupling and cardiac memory also determine whether these instabilities can develop. In this paper we study the conditions for alternans and spiral breakup in human cardiac tissue. Therefore, we develop a new version of our human ventricular cell model, which is based on recent experimental measurements of human APD restitution and includes a more extensive description of intracellular calcium dynamics. We apply this model to study the conditions for electrical instability in single cells, for reentrant waves in a ring of cells, and for reentry in two-dimensional sheets of ventricular tissue. We show that an important determinant for the onset of instability is the recovery dynamics of the fast sodium current. Slower sodium current recovery leads to longer periods of spiral wave rotation and more gradual conduction velocity restitution, both of which suppress restitution-mediated instability. As a result, maximum restitution slopes considerably exceeding 1 (up to 1.5) may be necessary for electrical instability to occur. Although slopes necessary for the onset of instabilities found in our study exceed 1, they are within the range of experimentally measured slopes. Therefore, we conclude that steep APD restitution-mediated instability is a potential mechanism for VF in the human heart.
The complete original paper reference is cited below:
Alternans and spiral breakup in a human ventricular tissue model, K.H.W.J. ten Tusscher, A.V. Panfilov, Sep 2006, American Journal of Physiology, Heart and Circulatory Physiology , 291 3, H1088-1100. (Full text (HTML) and PDF versions of the article are available to subscribers on the American Journal of Physiology website.) PubMed ID: 16565318